Category: Hereditary Sensory Autonomic Neuropathy, Type 5
Organism: Homo sapiens
Source: DisGeNet, disease

Members (7):
- DNMT1, NGF, NTRK1, RETREG1, SCN10A, SCN11A, SCN9A